Mechanisms for crossing the blood-brain barrier (BBB)
Recent advances in self-assembled nanoplatforms for central nervous system disorders therapy: Design principles, multifunctional strategies, and therapeutic applications. Wei Zhang, et al. Mater Today Bio. 2026 Jun;38(NA). PMC13089037, F2

Potential mechanisms for crossing the blood-brain barrier (BBB). The main panel highlights six critical transport mechanisms: ①Lipophilic pathway. ②Paracellular aqueous pathway. ③Receptor-mediated transcytosis (RMT). ④Cell-mediated transcytosis (CMT). ⑤Transporter-mediated transport. ⑥Efflux pumps
